Pathway figure: Revolution of vitamin E production by starting from microbial fermented farnesene to isophytol
Paper: Revolution of vitamin E production by starting from microbial fermented farnesene to isophytol. Ziling Ye, et al. Innovation (Camb). 2022 May 10;3(3):100228. PMC8968663, F1
Possible Homo sapiens genes, matched automatically to the figure's text: KLHL27, HPT, HPPD, PC, IDI1

Caption: Synthesis of vitamin E(A) Vitamin E biosynthetic pathway in plants. G-3-P, D-glyceraldehyde 3-phosphate; IPP, isopentenyl diphosphate; DMAPP, dimethylallyl diphosphate; GGPP, geranylgeranyl pyrophosphate; PPP, phytyl diphosphate; PEP, phosphoenolpyruvate; E-4-P, D-erythrose 4-phosphate; HPP, 4-hydroxyphenylpyruvate; HGA, homogentisic acid; MPBQ, 2-methyl-6-phytylquinol; GGR, geranylgeranyl reductase; HPPD, 4-hydroxyphenylpyruvate dioxygenase; HPT, homogentisate phytyltransferase; MT, 2-methyl-6-phytylbenzoquinol methyltransferase; TC, tocopherol cyclase; γ-TMT, γ-tocopherol methyltransferase.(B) Traditional synthesis process of isophytol.(C) Farnesene biosynthetic pathway in S. cerevisiae and new process for isophytol synthesis discussed in this study. Ac-CoA, acetyl-CoA; AcAc-CoA, acetoacetyl-CoA; HMG-CoA, (S)-3-hydroxy-3-methylglutaryl-CoA; MVA, (R)-mevalonate; MVP, (R)-5-phosphomevalonate; MVPP, (R)-5-diphosphomevalonate; FPP, farnesyl diphosphate; ERG10, acetoacetyl-CoA thiolase; ERG13, hydroxymethylglutaryl-CoA synthase; tHMG1, truncated 3-hydroxy-3-methylglutaryl-CoA reductase; ERG12, mevalonate kinase; ERG8, phosphomevalonate kinase; MVD1, mevalonate-5-pyrophosphate decarboxylase; IDI1, isopentenylpyrophosphate isomerase; ERG20, farnesyl pyrophosphate synthase; α-FS, α-farnesene synthase; β-FS, β-farnesene synthase.(D) Chemical synthesis of vitamin E. TMHQ, trimethylhydroquinone.
